Organism: Homo sapiens

Regulation collected from pathway and interaction resources:
1. AR (Androgen receptor) regulates transcription of [this gene product] [HTRIdb; PMID 20610535]
2. ESR1 (Estrogen receptor) induces transcription of [this gene product] [HTRI, HTRIdb, DoRothEA confidence D; PMID 20034404]
3. ZNF263 (Zinc finger protein 263) regulates transcription of [this gene product] [ENCODE-proximal, HOCOMOCO, JASPAR, PAZAR, DoRothEA confidence C; PMID 19887448]
4. Binding partners, no direction known: LUC7L2 [HPRD, SPIKE; PMID 16169070]; TSG101 [HINT, IntAct; PMID 35044719, 37219487]; YWHAE [HINT, IntAct, SPIKE; PMID 35271311, 20936779]; YWHAG [HINT, IntAct, SPIKE; PMID 33961781, 20936779]; YWHAQ [HINT, IntAct; PMID 33961781, 21988832]; YWHAZ [Lit-BM-17, SPIKE; PMID 20936779, 21988832]

Intercellular roles and location: intracellular

Target: ITPRID2
Identifier: P28290
Protein name: Protein ITPRID2